RHEA:66216: asc-C7-CoA + O2 = asc-DeltaC7-CoA + H2O2

Left side:
- asc-C7-CoA [ascr#1-CoA(4−)]: CHEBI:139646; formula C34H54N7O21P3S, charge -4; SMILES C[C@H](CCCCC(=O)SCCNC(=O)CCNC(=O)[C@H](O)C(C)(C)COP(=O)([O-])OP(=O)([O-])OC[C@H]1O[C@@H](n2cnc3c(N)ncnc32)[C@H](O)[C@@H]1OP(=O)([O-])[O-])O[C@@H]1O[C@@H](C)[C@H](O)C[C@H]1O
- O2 [dioxygen]: CHEBI:15379; formula O2, charge 0; SMILES O=O
Right side:
- asc-DeltaC7-CoA [ascr#7-CoA(4−)]: CHEBI:139712; formula C34H52N7O21P3S, charge -4; SMILES C[C@H](CC/C=C/C(=O)SCCNC(=O)CCNC(=O)[C@H](O)C(C)(C)COP(=O)([O-])OP(=O)([O-])OC[C@H]1O[C@@H](n2cnc3c(N)ncnc32)[C@H](O)[C@@H]1OP(=O)([O-])[O-])O[C@@H]1O[C@@H](C)[C@H](O)C[C@H]1O
- H2O2 [hydrogen peroxide]: CHEBI:16240; formula H2O2, charge 0; SMILES OO
Reaction SMILES (left to right): C[C@H](CCCCC(=O)SCCNC(=O)CCNC(=O)[C@H](O)C(C)(C)COP(=O)([O-])OP(=O)([O-])OC[C@H]1O[C@@H](N2C=NC3=C2N=CN=C3N)[C@H](O)[C@@H]1OP(=O)([O-])[O-])O[C@@H]1O[C@@H](C)[C@H](O)C[C@H]1O.O=O>>C[C@H](CC/C=C/C(=O)SCCNC(=O)CCNC(=O)[C@H](O)C(C)(C)COP(=O)([O-])OP(=O)([O-])OC[C@H]1O[C@@H](N2C=NC3=C2N=CN=C3N)[C@H](O)[C@@H]1OP(=O)([O-])[O-])O[C@@H]1O[C@@H](C)[C@H](O)C[C@H]1O.[H]OO[H]
Status: approved, chemically balanced.
Gene Ontology function: GO:0003997 acyl-CoA oxidase activity
Specific form of: a 2,3-saturated acyl-CoA + O2 = a (2E)-enoyl-CoA + H2O2 (RHEA:38959)

Enzymes curated in Swiss-Prot (2 proteins, 1 organisms):
- Caenorhabditis elegans: acox-1.3, Acyl-coenzyme A oxidase acox-1.3 (O62138; experimental; PMID:25775534); acox-1.1, Acyl-coenzyme A oxidase acox-1.1 (O62140; experimental; PMID:25775534, PMID:27551084)

Literature: PMID:25775534
